6 beta-hydroxytestosterone
Homo sapiens, Comparative Toxicogenomics Database, MeSH C025591

Interactions in context:
- [CYP3A4 mRNA results in increased metabolism of Testosterone] which results in increased chemical synthesis of 6 beta-hydroxytestosterone (PMID 29555536)
- [[CYP3A4 protein co-treated with NADP] results in increased oxidation of Testosterone] which results in increased chemical synthesis of 6 beta-hydroxytestosterone (PMID 30914192)
- CYP3A4 protein results in increased chemical synthesis of 6 beta-hydroxytestosterone (PMID 12401345, 20233841, 20863320)
- [CYP3A4 protein results in increased hydroxylation of Testosterone] which results in increased chemical synthesis of 6 beta-hydroxytestosterone (PMID 16595712, 28238727, 31102695)
- [CYP3A4 protein results in increased metabolism of Testosterone] which results in increased chemical synthesis of 6 beta-hydroxytestosterone (PMID 17084830, 19135037, 32198085)
- erdafitinib inhibits the reaction [[CYP3A4 protein results in increased hydroxylation of Testosterone] which results in increased chemical synthesis of 6 beta-hydroxytestosterone] (PMID 34189909)
- fipronil promotes the reaction [[CYP3A4 protein results in increased metabolism of Testosterone] which results in increased chemical synthesis of 6 beta-hydroxytestosterone] (PMID 17084830)
- Ketoconazole inhibits the reaction [CYP3A4 protein results in increased chemical synthesis of 6 beta-hydroxytestosterone] (PMID 20233841, 20863320, 21915887)
- Ketoconazole inhibits the reaction [[CYP3A4 protein results in increased hydroxylation of Testosterone] which results in increased chemical synthesis of 6 beta-hydroxytestosterone] (PMID 28238727)
- [Meclizine results in decreased activity of CYP3A4 protein] which results in decreased chemical synthesis of 6 beta-hydroxytestosterone (PMID 26239802)
- NADP deficiency inhibits the reaction [erdafitinib inhibits the reaction [[CYP3A4 protein results in increased hydroxylation of Testosterone] which results in increased chemical synthesis of 6 beta-hydroxytestosterone]] (PMID 34189909)
- notopterol inhibits the reaction [[CYP3A4 protein results in increased metabolism of Testosterone] which results in increased chemical synthesis of 6 beta-hydroxytestosterone] (PMID 32198085)
- obeticholic acid inhibits the reaction [CYP3A4 protein results in increased chemical synthesis of 6 beta-hydroxytestosterone] (PMID 27939613)
- Troleandomycin inhibits the reaction [CYP3A4 protein results in increased chemical synthesis of 6 beta-hydroxytestosterone] (PMID 20863320)
- Verapamil inhibits the reaction [CYP3A4 protein results in increased chemical synthesis of 6 beta-hydroxytestosterone] (PMID 21915887)
- CYP3A5 protein results in increased chemical synthesis of 6 beta-hydroxytestosterone (PMID 26239802)
- [CYP3A5 protein results in increased hydroxylation of Testosterone] which results in increased chemical synthesis of 6 beta-hydroxytestosterone (PMID 31102695, 34189909)
- erdafitinib inhibits the reaction [[CYP3A5 protein results in increased hydroxylation of Testosterone] which results in increased chemical synthesis of 6 beta-hydroxytestosterone] (PMID 34189909)
- Meclizine inhibits the reaction [CYP3A5 protein results in increased chemical synthesis of 6 beta-hydroxytestosterone] (PMID 26239802)

Effects on cell and tissue processes:
- [Rifampin results in increased androgen metabolic process] which results in increased chemical synthesis of 6 beta-hydroxytestosterone, in Hepatocytes, Cell Line, Tumor (PMID 18347083)
- [[1,3-cyclohexanedione analog results in increased negative regulation of monooxygenase activity] which results in decreased oxidation of Testosterone] which results in decreased chemical synthesis of 6 beta-hydroxytestosterone, in Microsomes, Liver (PMID 28726718)
- [[[Acetylcysteine co-treated with N(alpha)-acetyllysine] results in increased negative regulation of monooxygenase activity] which results in decreased oxidation of Testosterone] which results in decreased chemical synthesis of 6 beta-hydroxytestosterone, in Microsomes, Liver (PMID 28726718)
- [[Acetylcysteine results in increased negative regulation of monooxygenase activity] which results in decreased oxidation of Testosterone] which results in decreased chemical synthesis of 6 beta-hydroxytestosterone, in Microsomes, Liver (PMID 28726718)
- [[Ascorbic Acid results in increased negative regulation of monooxygenase activity] which results in decreased oxidation of Testosterone] which results in decreased chemical synthesis of 6 beta-hydroxytestosterone, in Microsomes, Liver (PMID 28726718)
- [[Dithiothreitol results in increased negative regulation of monooxygenase activity] which results in decreased oxidation of Testosterone] which results in decreased chemical synthesis of 6 beta-hydroxytestosterone, in Microsomes, Liver (PMID 28726718)
- [[Ethylmaleimide results in increased negative regulation of monooxygenase activity] which results in decreased oxidation of Testosterone] which results in decreased chemical synthesis of 6 beta-hydroxytestosterone, in Microsomes, Liver (PMID 28726718)
- [[Mercaptoethanol results in increased negative regulation of monooxygenase activity] which results in decreased oxidation of Testosterone] which results in decreased chemical synthesis of 6 beta-hydroxytestosterone, in Microsomes, Liver (PMID 28726718)
- [[morpholine results in increased negative regulation of monooxygenase activity] which results in decreased oxidation of Testosterone] which results in decreased chemical synthesis of 6 beta-hydroxytestosterone, in Microsomes, Liver (PMID 28726718)
- [[N-methylmaleimide results in increased negative regulation of monooxygenase activity] which results in decreased oxidation of Testosterone] which results in decreased chemical synthesis of 6 beta-hydroxytestosterone, in Microsomes, Liver (PMID 28726718)
- [[N-methylpiperidine results in increased negative regulation of monooxygenase activity] which results in decreased oxidation of Testosterone] which results in decreased chemical synthesis of 6 beta-hydroxytestosterone, in Microsomes, Liver (PMID 28726718)
- [[thiocyanate results in increased negative regulation of monooxygenase activity] which results in decreased oxidation of Testosterone] which results in decreased chemical synthesis of 6 beta-hydroxytestosterone, in Microsomes, Liver (PMID 28726718)
- [[tris(2-carboxyethyl)phosphine results in increased negative regulation of monooxygenase activity] which results in decreased oxidation of Testosterone] which results in decreased chemical synthesis of 6 beta-hydroxytestosterone, in Microsomes, Liver (PMID 28726718)
